Regulon: Rex regulon
Organism: Streptococcus mitis B6
Source: RegPrecise 3
Regulator type: Transcription factor
Regulation mode: repressor
Size: 11 genes in 9 operons
Method: comparative genomics reconstruction; positions are relative to the first gene's start codon
Biological process: Energy metabolism
Effector: NADH
Regulator family: Rex
Regulator locus tag: smi_1188
Regulog: Rex - Streptococcaceae

Regulated operons:
- rex-guaA. Site: TTGTTGATTTTTTCACAA at -57 (score 5). Genes: rex (smi_1188): Redox-sensitive transcriptional regulator Rex, Rex family; guaA (smi_1189): Glutamine amidotransferase.
- forT. Site: TTGTGATATAATTATCAG at -41 (score 4.3). Genes: forT (smi_1009): Formate/nitrite family of transporters.
- ldh. Site: AAGTGATAAAATTAAAAT at -62 (score 4.2). Genes: ldh (smi_1006): L-lactate dehydrogenase (EC 1.1.1.27).
- fba. Site: AAGTGATAAAATGAACAA at -62 (score 4.5). Genes: fba (smi_0695): Fructose-bisphosphate aldolase class II (EC 4.1.2.13).
- adhB2. Site: AAGTTAAAAAAATCACAA at -95 (score 5). Genes: adhB2 (smi_0203): Alcohol dehydrogenase (EC 1.1.1.1), Zn-dependent.
- hemH. Site: TTGATAAAAACATCACAA at -28 (score 5.1). Genes: hemH (smi_1138): Ferrochelatase, protoheme ferro-lyase (EC 4.99.1.1).
- pncB-nadE. Site: TTGTTACTCTTTTCTCAA at -114 (score 4.3). Genes: pncB (smi_1492): Nicotinate phosphoribosyltransferase (EC 2.4.2.11); nadE (smi_1491): NAD synthetase (EC 6.3.1.5).
- adhB1. Site: TTGTGATATACTTCACAT at -114 (score 5.1). Genes: adhB1 (smi_0275): Alcohol dehydrogenase (EC 1.1.1.1), Zn-dependent.
- adhE. Sites: TTGTGAAATAAAAAATAT at -209 (score 4.5); TTGAAATAATTTTCACAA at -191 (score 5.1); ATGAGAAAAATTTCACAA at -141 (score 5.4); TTATGAAACTGTTTACAA at -97 (score 4.6); TTGTGAAAAAATTAACAA at -53 (score 5.8). Genes: adhE (smi_0231): Alcohol dehydrogenase (EC 1.1.1.1), Fe-dependent; Acetaldehyde dehydrogenase (EC 1.2.1.10).
